One subsystem of iEC55989_1330, a genome-scale metabolic model of Escherichia coli 55989: 21 reactions and 6 genes.

reaction | equation | compartment | EC | gene rule | PMID
Deoxyribose transport via diffusion extracellular to periplasm | Deoxyribose [extracellular space] ⇌ Deoxyribose [periplasm] | several | - | phoE [EC55989_0265] or ompN [EC55989_1512] or ompC [EC55989_2470] | -
3 Phospho D glycerate transport via diffusion extracellular to periplasm | 3-Phospho-D-glycerate [extracellular space] ⇌ 3-Phospho-D-glycerate [periplasm] | several | - | phoE [EC55989_0265] or ompN [EC55989_1512] or ompC [EC55989_2470] | -
Citrate transport via diffusion extracellular to periplasm | Isocitrate [extracellular space] ⇌ Isocitrate [periplasm] | several | - | phoE [EC55989_0265] or ompN [EC55989_1512] or ompC [EC55989_2470] | -
L cystine transport via diffusion extracellular to periplasm | L Cystine [extracellular space] ⇌ L Cystine [periplasm] | several | - | phoE [EC55989_0265] or ompN [EC55989_1512] or ompC [EC55989_2470] | -
Salmochelin SX via diffusion extracellular to periplasm | Salmochelin-SX [extracellular space] ⇌ Salmochelin-SX [periplasm] | several | - | phoE [EC55989_0265] or ompN [EC55989_1512] or ompC [EC55989_2470] | -
AEP transport via diffusion extracellular to periplasm | 2-Aminoethylphosphonate [extracellular space] ⇌ 2-Aminoethylphosphonate [periplasm] | several | - | phoE [EC55989_0265] or ompN [EC55989_1512] or ompC [EC55989_2470] | -
Oxaloacetate transport via diffusion extracellular to periplasm | Oxaloacetate [extracellular space] ⇌ Oxaloacetate [periplasm] | several | 5.3.2.2 | ompN [EC55989_1512] or phoE [EC55989_0265] or ompC [EC55989_2470] | -
Tetrathionate transport via diffusion extracellular to periplasm | Tetrathionate [extracellular space] ⇌ Tetrathionate [periplasm] | several | - | phoE [EC55989_0265] or ompN [EC55989_1512] or ompC [EC55989_2470] | -
D Tagatose transport via diffusion extracellular to periplasm | D-Tagatose [extracellular space] ⇌ D-Tagatose [periplasm] | several | - | phoE [EC55989_0265] or ompN [EC55989_1512] or ompC [EC55989_2470] | -
D Glycerate 2 phosphate transport via diffusion extracellular to periplasm | D-Glycerate 2-phosphate [extracellular space] ⇌ D-Glycerate 2-phosphate [periplasm] | several | - | phoE [EC55989_0265] or ompN [EC55989_1512] or ompC [EC55989_2470] | -
Formamide transport via diffusion extracellular to periplasm | Formamide [extracellular space] ⇌ Formamide [periplasm] | several | - | phoE [EC55989_0265] or ompN [EC55989_1512] or ompC [EC55989_2470] | -
Cisaconitat transport via diffusion extracellular to periplasm | Cis-Aconitate [extracellular space] ⇌ Cis-Aconitate [periplasm] | several | - | phoE [EC55989_0265] or ompN [EC55989_1512] or ompC [EC55989_2470] | -
Aminoimidazole riboside transport via diffusion extracellular to periplasm | Aminoimidazole-riboside [extracellular space] ⇌ Aminoimidazole-riboside [periplasm] | several | - | phoE [EC55989_0265] or ompN [EC55989_1512] or ompC [EC55989_2470] | -
3 hydroxyphenylacetic acid transport via diffusion extracellular to periplasm | 3 Hydroxyphenylacetic acid [extracellular space] ⇌ 3 Hydroxyphenylacetic acid [periplasm] | several | - | phoE [EC55989_0265] or ompF [EC55989_0978] or ompN [EC55989_1512] or ompC [EC55989_2470] | -
D Galactosamine transport transport via diffusion extracellular to periplasm | D Galactosamine [extracellular space] ⇌ D Galactosamine [periplasm] | several | - | phoE [EC55989_0265] or ompF [EC55989_0978] or ompN [EC55989_1512] or ompC [EC55989_2470] | -
Salicin transport transport via diffusion extracellular to periplasm | Salicin [extracellular space] ⇌ Salicin [periplasm] | several | - | phoE [EC55989_0265] or ompF [EC55989_0978] or ompN [EC55989_1512] or ompC [EC55989_2470] | -
Salicin transport via permease | Salicin [periplasm] → Salicin [cytosol] | several | - | EC55989_1669 | -
Sucrose transport via permease | Sucrose [periplasm] → Sucrose [cytosol] | several | - | cscB [EC55989_2654] | -
Cellobiose transport transport via diffusion extracellular to periplasm | Cellobiose [extracellular space] ⇌ Cellobiose [periplasm] | several | - | phoE [EC55989_0265] or ompF [EC55989_0978] or ompN [EC55989_1512] or ompC [EC55989_2470] | -
Cellobiose transport via permease | Cellobiose [periplasm] → Cellobiose [cytosol] | several | - | EC55989_1669 | -
Raffinose transport transport via diffusion extracellular to periplasm | Raffinose [extracellular space] ⇌ Raffinose [periplasm] | several | - | phoE [EC55989_0265] or ompF [EC55989_0978] or ompN [EC55989_1512] or ompC [EC55989_2470] | -

Subsystem: Transport Outer Membrane Porin